Type: protein
Organism: Homo sapiens

Curated causal relations that act on it:
- NANOG (Homeobox protein NANOG) represses the expression of [this protein] by transcriptional regulation (indirect).
  Evidence (PMID 15983365; Homo sapiens, embryonic stem cell, embryonic carcinoma cell): Transfection of NANOG-specific small interfering RNAs reduced levels of NANOG transcript and protein and induced activation of the extraembryonic endoderm-associated genes GATA4, GATA6, LAMININ B1, and AFP as well as upregulation of trophectoderm-associated genes CDX2, GATA2, hCG-alpha, and hCG-beta.

Regulated entity: LAMB1
Identifier: P07942
Protein name: Laminin subunit beta-1